Automatic matches of the figure's words to Homo sapiens gene names (unchecked): NUCLEOLIN, BAX, BID, PDK1

Caption: Summary of the effects of Dox-MAH on the KRAS network and cell apoptosis signaling pathway
Paper: Simultaneous targeted delivery of doxorubicin and KRAS suppression by a hybrid molecule containing miR-143 and AS1411 aptamer. Khanittha Laowichuwakonnukul, et al. Sci Rep. 2025;15(NA). PMC11950302, F8
Pathway figure: Simultaneous targeted delivery of doxorubicin and KRAS suppression by a hybrid molecule containing miR-143 and AS1411 aptamer
